Curated chemical-gene interactions, Comparative Toxicogenomics Database
Organism: organism not stated

Interactions in context:
- [the compound co-treated with manganese chloride] results in increased activity of NPR1 protein (PMID 19393286)

Effects on cell and tissue processes:
- the compound results in decreased surfactant homeostasis (PMID 38518839)

Compound: Octoxynol (MeSH D017830)
